5-Methyl-H4SPT (cpd20061) in ModelSEED biochemistry

formula C36H50N7O19P, charge -4, mass 919.0; SMILES C[C@@H]1Nc2nc(N)[nH]c(=O)c2N(C)[C@H]1[C@@H](C)Nc1ccc(C[C@H](O)[C@H](O)[C@H](O)CO[C@H]2O[C@H](COP(=O)([O-])O[C@@H](CCC(=O)[O-])C(=O)N[C@@H](CCC(=O)[O-])C(=O)[O-])[C@@H](O)[C@H]2O)cc1; InChIKey DVZXLRSUEMKBID-XVKAKHOPSA-J

Synonyms: 1-[4-({(1R)-1-[(6S,7S)-2-amino-5,7-dimethyl-4-oxo-3,4,5,6,7,8-hexahydropteridin-6-yl]ethyl}amino)phenyl]-5-O-[5-O-({[(2S)-4-carboxylato-1-{[(1S)-1,3-dicarboxylatopropyl]amino}-1-oxobutan-2-yl]oxy}phosphinato)-alpha-DD-ribofuranosyl]-1-deoxy-D-ribitol; 5-Methyl-tetrahydrosarcinapterin; 5-Methyltetrahydrosarcinapterin; 5-methyl-5,6,7,8-tetrahydrosarcinapterin(4-); 5-methyl-tetrahydrosarcinapterin; 5-methyltetrahydrosarcinapterin; 5-methyltetrahydrosarcinapterin tetraanion; N5-Methyl-tetrahydrosarcinapterin

KEGG C18799; MetaCyc CPD-9; ChEBI 64267

Formed in:
- H2O + Acetyl-CoA + tetrahydrosarcinapterin + 2 Oxidized-ferredoxins <=> CoA + CO2 + 2 H+ + 5-Methyl-H4SPT + 2 Reduced-ferredoxins (rxn19267, EC 2.1.1.-, 2.3.3.-)
- Methanol + tetrahydrosarcinapterin <=> H2O + 5-Methyl-H4SPT (rxn20196)
- tetrahydrosarcinapterin + Methylated-corrinoid-Fe-S-Proteins <=> 5-Methyl-H4SPT + Corrinoid-Fe-S-proteins (rxn23239, EC 2.1.1.245)
- Acetyl-CoA + H+ + tetrahydrosarcinapterin <=> CoA + CO + 5-Methyl-H4SPT (rxn40084)
- Methylcorrinoid + tetrahydrosarcinapterin <=> H+ + Corrinoid + 5-Methyl-H4SPT (rxn40200)
- tetrahydrosarcinapterin + Methylated-corrinoid-Fe-S-Proteins <=> H+ + 5-Methyl-H4SPT + MTAC (rxn41845, EC 2.1.1.245)
- tetrahydrosarcinapterin + methyl-Co(III)-[corrinoid Fe-S protein] <=> H+ + 5-Methyl-H4SPT + Co(I)-[corrinoid Fe-S protein] (rxn52037)
Consumed in:
- 5-Methyl-H4SPT + Oxidized-Factor-F420 <=> 5,10-Methylene-H4SPT + Reduced-Factor-F420 (rxn20187, EC 1.5.98.-, 1.5.99.-)
- CoM + 5-Methyl-H4SPT => Methyl CoM + tetrahydrosarcinapterin (rxn20216, EC 2.1.1.-)